Glutathione metabolism in Rattus norvegicus (Rat)

Class: Sulfur metabolism

Member: Glutathione hydrolase 1 proenzyme, gene Ggt1, UniProt P07314, EC 3.4.19.13, 2.3.2.2, 3.4.19.14
  an N-terminal (5-L-glutamyl)-[peptide] + an alpha-amino acid <=> 5-L-glutamyl amino acid + an N-terminal L-alpha-aminoacyl-[peptide] [RHEA:23904] PMID:6122208
  glutathione + H2O => L-cysteinylglycine + L-glutamate [RHEA:28807] PMID:6122208
  an S-substituted glutathione + H2O => an S-substituted L-cysteinylglycine + L-glutamate [RHEA:59468]
  leukotriene C4 + H2O => leukotriene D4 + L-glutamate [RHEA:31563] PMID:6122208
  (13R)-S-glutathionyl-(14S)-hydroxy-(4Z,7Z,9E,11E,16Z,19Z)-docosahexaenoate + H2O => (13R)-S-cysteinylglycyl-(14S)-hydroxy-(4Z,7Z,9E,11E,16Z,19Z)-docosahexaenoate + L-glutamate [RHEA:53512]
  Regulation: Activated by autocatalytic cleavage.
  Location: Cell membrane; Single-pass type II membrane protein
  Evidence for the pathway: curator inference (PMID:6122208)
Member: Glutathione hydrolase 5 proenzyme, gene Ggt5, UniProt Q9QWE9, EC 3.4.19.13, 2.3.2.2, 3.4.19.14
  glutathione + H2O => L-cysteinylglycine + L-glutamate [RHEA:28807]
  an S-substituted glutathione + H2O => an S-substituted L-cysteinylglycine + L-glutamate [RHEA:59468]
  leukotriene C4 + H2O => leukotriene D4 + L-glutamate [RHEA:31563]
  S-[(2E,6E,10E)-geranylgeranyl]-L-glutathione + H2O => S-[(2E,6E,10E)-geranylgeranyl]-L-cysteinylglycine + L-glutamate [RHEA:65120]
  an N-terminal (5-L-glutamyl)-[peptide] + an alpha-amino acid => 5-L-glutamyl amino acid + an N-terminal L-alpha-aminoacyl-[peptide] [RHEA:23904]
  Regulation: Inhibited by serine-borate.
  Location: Membrane; Single-pass type II membrane protein
  Function: Cleaves the gamma-glutamyl bond of extracellular glutathione tripeptide (gamma-Glu-Cys-Gly) and certain glutathione conjugates (By similarity). Hydrolyzes glutathione releasing L-Glu and Cys-Gly dipeptide which is further metabolized to maintain extracellular cysteine levels but also to provide cysteine necessary for intracellular glutathione synthesis (By similarity). Among glutathione-S-conjugates metabolizes leukotriene C4 (LTC4) and S-geranylgeranyl-glutathione (GGG), but is inactive toward gamma-glutamyl leucine. Converts extracellular LTC4 to LTD4 during acute inflammatory response. Acts as a negative regulator of GGG bioactivity. GGT5 (via GGG catabolism) and ABCC1 (via extracellular transport) establish GGG gradients within lymphoid tissues to position P2RY8-positive lymphocytes at germinal centers in lymphoid follicles and restrict their chemotactic transmigration from blood vessels to bone marrow parenchyma (By similarity). The transpeptidation reaction, i.e. the transfer of gamma-glutamyl moiety to an acceptor molecule to yield a new gamma-glutamyl compound requires high concentration of dipeptide acceptor and is considered nonphysiological (By similarity).
  Evidence for the pathway: by similarity
Member: Glutathione hydrolase 6, gene Ggt6, UniProt Q6IE08, EC 3.4.19.13, 2.3.2.2
  an N-terminal (5-L-glutamyl)-[peptide] + an alpha-amino acid => 5-L-glutamyl amino acid + an N-terminal L-alpha-aminoacyl-[peptide] [RHEA:23904]
  glutathione + H2O => L-cysteinylglycine + L-glutamate [RHEA:28807]
  an S-substituted glutathione + H2O => an S-substituted L-cysteinylglycine + L-glutamate [RHEA:59468]
  Location: Membrane; Single-pass type II membrane protein
  Function: Hydrolyzes and transfers gamma-glutamyl moieties from glutathione and other gamma-glutamyl compounds to acceptors.
  Evidence for the pathway: by similarity
Member: Glutathione hydrolase 7, gene Ggt7, UniProt Q99MZ4, EC 3.4.19.13, 2.3.2.2
  an N-terminal (5-L-glutamyl)-[peptide] + an alpha-amino acid => 5-L-glutamyl amino acid + an N-terminal L-alpha-aminoacyl-[peptide] [RHEA:23904]
  glutathione + H2O => L-cysteinylglycine + L-glutamate [RHEA:28807]
  an S-substituted glutathione + H2O => an S-substituted L-cysteinylglycine + L-glutamate [RHEA:59468]
  Location: Membrane; Single-pass type II membrane protein
  Function: Hydrolyzes and transfers gamma-glutamyl moieties from glutathione and other gamma-glutamyl compounds to acceptors.
  Evidence for the pathway: by similarity
Member: N-acetyltransferase 8, gene Nat8, UniProt Q9QXT3, EC 2.3.1.-, 2.3.1.80
  L-lysyl-[protein] + acetyl-CoA => N(6)-acetyl-L-lysyl-[protein] + CoA + H(+) [RHEA:45948]
  an S-substituted L-cysteine + acetyl-CoA => an N-acetyl-L-cysteine-S-conjugate + CoA + H(+) [RHEA:19213]
  Location: Endoplasmic reticulum-Golgi intermediate compartment membrane; Single-pass type II membrane protein. Endoplasmic reticulum membrane; Single-pass type II membrane protein
  Function: Endoplasmic reticulum-membrane(ER)-bound lysine N-acetyltransferase catalyzing the N6-acetylation of lysine residues in the lumen of the ER in various proteins, including PROM1 and BACE1, using acetyl-CoA as acetyl donor. Thereby, may regulate apoptosis through the acetylation and the regulation of the expression of PROM1. May also regulate amyloid beta-peptide secretion through acetylation of BACE1 and the regulation of its expression in neurons (By similarity). N(6)-lysine acetylation in the ER maintains protein homeostasis and regulates reticulophagy (By similarity). Alternatively, acetylates the free alpha-amino group of cysteine S-conjugates to form mercapturic acids (Probable). This is the final step in a major route for detoxification of a wide variety of reactive electrophiles which starts with their incorporation into glutathione S-conjugates. The glutathione S-conjugates are then further processed into cysteine S-conjugates and finally mercapturic acids which are water soluble and can be readily excreted in urine or bile (By similarity).
  Evidence for the pathway: by similarity
